Relations of Homo sapiens NOMO1 in Comparative Toxicogenomics Database, through Pathway Commons
This database curates links between chemicals and genes. Its gene-to-gene pairs are inferred by rule, often only because both genes are linked to the same chemical, so the cited papers may not show a direct effect.

NOMO1 has its expression controlled by FGF2 [PMID 37664457]; INS [PMID 28628672].
NOMO1 has its state changed by CYP1A2 [PMID 1302044, 18951874, 31132250]; CYP2E1 [PMID 1302044, 18951874].
NOMO1 is affected by 17beta-estradiol [PMID 31614463]; 3-isobutyl-1-methyl-7H-xanthine [PMID 28628672]; 4,4'-sulfonyldiphenol [PMID 34186270]; Bisphenol B [PMID 34186270]; CGP 52608 [PMID 28238834]; FR900359 [PMID 37730182]; bisphenol F [PMID 28628672, 34186270]; coumarin [PMID 35688186]; dexamethasone [PMID 28628672]; indometacin [PMID 28628672]; lead(0) [PMID 28903495]; nickel atom [PMID 14575637]; ribonucleotide; theophylline; trichostatin A [PMID 14575637, 28542535].
NOMO1 is in a complex with RORA.